N-demethyllincomycin mercapturate (cpd46638) in ModelSEED biochemistry

formula C21H37N3O9S, charge 0, mass 507.598; SMILES CCC[C@H]1C[NH2+][C@H](C(=O)N[C@@H]([C@H]2O[C@H](SC[C@H](NC(C)=O)C(=O)[O-])[C@H](O)[C@@H](O)[C@H]2O)[C@@H](C)O)C1; InChIKey GNGGMQVVPWGQLI-GYNKIMQWSA-N

MetaCyc CPD-22833

Formed in:
- H2O + 1-(mycothiol-S-yl)-N-demethyllincomycin <=> H+ + 1-O-(2-Amino-2-deoxy-alpha-D-glucopyranosyl)-1D-myo-inositol + N-demethyllincomycin mercapturate (rxn59044)
Consumed in:
- H2O + N-demethyllincomycin mercapturate <=> Acetate + N-demethyllincomycin-S-cysteine conjugate (rxn58704)